MNXR206929: reaction in the MetaNetX namespace

Reaction: sulfasalazine (MNXM1108496) [side 1] = sulfasalazine (MNXM1108496) [side 2]
Mass and charge balanced. Transport between compartments.

The same reaction in each source database:
- VMH SSZtex: Sulfasalazine [extracellular] => Sulfasalazine [periplasm]
